Caption: 1. Upon substrate overload with cytosolic palmitoyl-CoA, MCKAT’s ketoacyl-CoA substrates start to accumulate. 2. The unfavourable equilibrium constant of the preceding enzyme, medium/short-chain hydroxyacyl-CoA dehydrogenase, works as an amplifier, leading to the accumulation of upstream CoA esters, including acyl-CoA esters. 3. These acyl-CoA esters are at the same time products of MCKAT and inhibit its already low activity further. 4. Finally, the accumulation of CoA esters leads to a sequestration of free CoA. CoA being a cofactor for MCKAT, its sequestration limited the MCKAT activity even further, thus completing the vicious cycle. 5. Since CoA is also a substrate for distant enzymes (such as MTP), it efficiently communicates the ‘traffic jam’ at MCKAT to the entire pathway.
Paper: The promiscuous enzyme medium-chain 3-keto-acyl-CoA thiolase triggers a vicious cycle in fatty-acid beta-oxidation. Anne-Claire M. F. Martines, et al. PLoS Comput Biol. 2017 Apr;13(4):e1005461. PMC5397069, F6
Pathway figure: The promiscuous enzyme medium-chain 3-keto-acyl-CoA thiolase triggers a vicious cycle in fatty-acid beta-oxidation
